Ankrah2021 - Genome scale metabolic model of Drosophila gut microbe Lactobacillus brevis (BioModels MODEL2002040005): biomass component
Organism: Levilactobacillus brevis
3 reactions and 114 genes.

reaction | equation | compartment | EC | gene rule | PMID
DNAS_LPL | 1.37 ATP + 0.28 dATP + 0.22 dCTP + 0.22 dGTP + 0.28 dTTP + 1.37 H2O => 0.01 DNA, LPL specific + 1.37 ADP + 1.37 H+ + 1.37 Phosphate + Diphosphate | cytoplasm | - | LbDm2_0331 and LbDm2_0095 and LbDm2_1926 and LbDm2_1931 and LbDm2_0120 and (LbDm2_0402 or LbDm2_2399) and LbDm2_0109 and LbDm2_0103 and (LbDm2_2804 or LbDm2_0815) and LbDm2_0151 and LbDm2_1930 and LbDm2_2536 and LbDm2_0152 and LbDm2_1925 and LbDm2_0502 and LbDm2_0496 and LbDm2_0110 and LbDm2_0816 and LbDm2_0145 and (LbDm2_1295 or LbDm2_1934) and LbDm2_0316 | -
RNAS_LPL | 0.66 ATP + 0.2 CTP + 0.32 GTP + 0.4 H2O + 0.22 UTP => 0.01 RNA, LPL specific + 0.4 ADP + 0.4 H+ + 0.4 Phosphate + Diphosphate | cytoplasm | - | LbDm2_1923 and (LbDm2_2729 or LbDm2_2828 or LbDm2_2445 or LbDm2_1644 or LbDm2_2806) and LbDm2_0044 and LbDm2_1958 and LbDm2_2728 and LbDm2_0123 and LbDm2_0305 and LbDm2_1957 and LbDm2_0317 and LbDm2_0096 and LbDm2_2696 | -
PROTS_LPL_v6.0 | 0.125 L-Alanyl-tRNA(Ala) + 0.04 L-Arginyl-tRNA(Arg) + 0.06 L-Asparaginyl-tRNA(Asn) + 0.06 L-Aspartyl-tRNA(Asp) + 0.306 ATP + 0.011 L-Cysteinyl-tRNA(Cys) + 0.083 L-Glutaminyl-tRNA(Gln) + 0.023 L-Glutamyl-tRNA(Glu) + 0.084 Glycyl-tRNA(Gly) + 2 GTP + 2.306 H2O + 0.017 L-Histidyl-tRNA(His) + 0.043 L-Isoleucyl-tRNA(Ile) + 0.078 L-Leucyl-tRNA(Leu) + 0.066 L-Lysine-tRNA (Lys) + 0.022 L-Methionyl-tRNA (Met) + 0.034 L-Phenylalanyl-tRNA(Phe) + 0.04 L-Prolyl-tRNA(Pro) + 0.056 L-Seryl-tRNA(Ser) + 0.064 L-Threonyl-tRNA(Thr) + 0.006 L-Tryptophanyl-tRNA(Trp) + 0.028 L-Tyrosyl-tRNA(Tyr) + 0.06 L-Valyl-tRNA(Val) => 0.001 L. plantarum-specific protein composition for biomass version 6.0 + 0.306 ADP + 2 GDP + 3.306 H+ + 2.306 Phosphate + 0.125 tRNA(Ala) + 0.04 tRNA(Arg) + 0.06 tRNA(Asn) + 0.06 tRNA(Asp) + 0.011 tRNA(Cys) + 0.106 tRNA (Glu) + 0.084 tRNA(Gly) + 0.017 tRNA(His) + 0.043 tRNA(Ile) + 0.078 tRNA(Leu) + 0.066 tRNA(Lys) + 0.022 tRNA(Met) + 0.034 tRNA(Phe) + 0.04 tRNA(Pro) + 0.056 tRNA(Ser) + 0.064 tRNA(Thr) + 0.006 tRNA(Trp) + 0.028 tRNA(Tyr) + 0.06 tRNA(Val) | cytoplasm | - | LbDm2_2690 and LbDm2_0398 and LbDm2_0076 and LbDm2_2635 and LbDm2_0818 and LbDm2_0968 and LbDm2_2705 and LbDm2_2695 and LbDm2_1924 and LbDm2_0094 and (LbDm2_0475 or LbDm2_1252) and LbDm2_0084 and LbDm2_0484 and LbDm2_2380 and LbDm2_2718 and LbDm2_1933 and LbDm2_2733 and LbDm2_2533 and LbDm2_2689 and LbDm2_2710 and LbDm2_0075 and LbDm2_2719 and LbDm2_0819 and LbDm2_2707 and LbDm2_2725 and LbDm2_0476 and LbDm2_2724 and LbDm2_0374 and LbDm2_0401 and (LbDm2_0897 or LbDm2_1794) and LbDm2_0486 and LbDm2_2721 and LbDm2_2720 and LbDm2_2346 and LbDm2_0485 and LbDm2_2717 and LbDm2_0323 and LbDm2_2716 and LbDm2_2704 and LbDm2_2712 and LbDm2_0373 and LbDm2_0667 and LbDm2_1244 and LbDm2_0304 and LbDm2_2714 and LbDm2_0308 and LbDm2_2304 and LbDm2_2713 and LbDm2_0820 and LbDm2_2703 and LbDm2_2715 and LbDm2_2709 and LbDm2_2532 and LbDm2_0703 and LbDm2_1568 and LbDm2_0349 and LbDm2_0093 and LbDm2_1945 and LbDm2_0032 and LbDm2_0428 and LbDm2_0673 and LbDm2_2702 and LbDm2_0399 and LbDm2_2711 and LbDm2_0330 and LbDm2_2697 and LbDm2_1935 and LbDm2_2706 and LbDm2_2698 and LbDm2_2584 and LbDm2_2297 and LbDm2_0351 and LbDm2_2708 | -